Advances in Immunosuppressive Agents Based on Signal Pathway
Advances in Immunosuppressive Agents Based on Signal Pathway. Zhiqing Xu, et al. Front Pharmacol. 2022;13:917162. PMC9178660, F3

Mechanistic map of the PI3K-AKT-mTOR signaling pathway. EGF, epidermal growth factor; EGFR, epidermal growth factor receptor; FGF, fibroblast growth factor; HER2, human epidermalgrowth factor receptor-2; IGFBP, insulin-like growth factor-binding protein; IGF-1R, insulin-like growth factor 1 receptor; INPP4B, inositol polyphosphate 4-phosphatase typeⅡ; IRS-1, insulin receptor substrate 1; PDK, phosphoinositide-dependent protein kinase; PTEN, Phosphatase and tensin homologue deleted on chromosome 10; Rheb, Ras homolog enriched in brain; TSC, tumor stem cell; VGFR, vascular endothelial growth factor; 4EBP1, e IF4E-binding protein 1. The figure is created with BioRender.com.

Text mining of the figure suggests these Homo sapiens genes: MTOR, EGFR, PDK2, RHEB, PTEN, INPP4B, PDK1, IGF1R, IRS1, EGF, TSC2, TSC1
